Curated chemical-gene interactions, Comparative Toxicogenomics Database
Organism: Trachemys scripta

Interactions in context:
- [the compound co-treated with Copper] results in increased cleavage of PRNP protein (PMID 16595185)

Compound: Hydrogen Peroxide (MeSH D006861)
